MNXR158204: L Histidinylhistidine His His transport via ABC system periplasm

Reaction: L histidinylhistidine (MNXM1093181) [side 1] + H(+) (MNXM1) [side 1] + ADP (MNXM40333) [side 1] + phosphate (MNXM9) [side 1] = L histidinylhistidine (MNXM1093181) [side 2] + ATP (MNXM3) [side 1] + H2O (WATER) [side 1]
Mass and charge balanced. Transport between compartments.
Compounds:
- L histidinylhistidine (MNXM1093181; biggM:hishis)
- H(+) (MNXM1; mnx:PROTON), H, charge 1, SMILES [H+]
- ADP (MNXM40333; chebi:456216), C10H12N5O10P2, charge -3, SMILES NC1=NC=NC2=C1N=CN2[C@@H]1O[C@H](COP(=O)([O-])OP(=O)([O-])[O-])[C@@H](O)[C@H]1O
- phosphate (MNXM9; chebi:43474), HO4P, charge -2, SMILES [H]OP(=O)([O-])[O-]
- ATP (MNXM3; chebi:30616), C10H12N5O13P3, charge -4, SMILES NC1=NC=NC2=C1N=CN2[C@@H]1O[C@H](COP(=O)([O-])OP(=O)([O-])OP(=O)([O-])[O-])[C@@H](O)[C@H]1O
- H2O (WATER; mnx:WATER), H2O, charge 0, SMILES [H]O[H]

The same reaction in each source database:
- BiGG HISHISabcpp (L Histidinylhistidine His His transport via ABC system periplasm): ADP C10H12N5O10P2 [cytosol] + H+ [cytosol] + Phosphate [cytosol] + L histidinylhistidine [cytosol] = ATP C10H12N5O13P3 [cytosol] + H2O H2O [cytosol] + L histidinylhistidine [periplasm]
